EC 2.7.1.1: hexokinase (BRENDA) (part 1 of 17)
Reaction: ATP + D-hexose = ADP + D-hexose 6-phosphate
Class: Transferases > Transferring phosphorus-containing groups > Phosphotransferases with an alcohol group as acceptor
Synonyms: 6-phosphate glucose kinase, AtHXK1, ATP-D-hexose 6-phosphotransferase, ATP-D-hexose-6-phosphotransferase, ATP-dependent hexokinase, ATP: D-glucose 6-phosphotransferase, ATP: D-hexose 6-phosphotransferase, ATP:D-glucose 6-phosphotransferase, ATP:D-hexose 6-phosphotransferase, BmHk, brain form hexokinase, GCK, GKbeta, GlcK, glk, glucokinase, glucose ATP phosphotransferase, HaHXK1, hexokinase, hexokinase (phosphorylating), hexokinase 1, hexokinase 2, hexokinase A, hexokinase D, hexokinase Dor, hexokinase II, hexokinase IV, hexokinase PI, hexokinase PII, hexokinase type I, hexokinase type II, hexokinase type IV, hexokinase type IV glucokinase, hexokinase, tumor isozyme, hexokinase-1, hexokinase-10, hexokinase-2, hexokinase-4, hexokinase-5, hexokinase-6, hexokinase-7, hexokinase-8, hexokinase-9, hexokinase-II, hexokinase-like 1, hGK isoform 1, HK, HK II, HK-1, HK1, HK2, HK4, HKI, HKII, HKL1, HPGLK1, HXK, HXK A, HXK II, Hxk1, HXK10, Hxk2, Hxk3, HXK4, HXK5, HXK6, HXK7, HXK8, HXK9, hxkC, hxkD, kinase, hexo- (phosphorylating), KlHxk1, LGK, LGK2, liver glucokinase, liver glucokinase isoform 2, MODY2 glucokinase, More, muscle form hexokinase, NtHXK1, OsHXK, OsHXK1, OsHXK10, OsHXK2, OsHXK3, OsHXK4, OsHXK5, OsHXK6, OsHXK7, OsHXK9, pHXK, plastid hexokinase, PpHXK1, PpHXK10, PpHXK11, PpHXK2, PpHXK3, PpHXK4, PpHXK5, PpHXK6, PpHXK7, PpHXK8, PpHXK9, Rag5p, ROK hexokinase, ScHK2, ScHXK2, SoHXK1, StHK, STK_23540, StoHK, TbHK1, TbHK2, TcHK, TthHK, type II hexokinase, VIT_18s0001g14230, xprF, Zm.5206, Zm.95484
BRENDA pathways: d-mannose degradation; glycogen metabolism; glycolysis; metabolism of disaccharids; oxidative phosphorylation
KEGG pathways: Amino sugar and nucleotide sugar metabolism; Biosynthesis of secondary metabolites; Fructose and mannose metabolism; Galactose metabolism; Glycolysis / Gluconeogenesis; Microbial metabolism in diverse environments; Purine metabolism; Starch and sucrose metabolism; Streptomycin biosynthesis
MetaCyc pathways: 1,3-propanediol biosynthesis (engineered); 1,5-anhydrofructose degradation; 2-deoxy-D-glucose 6-phosphate degradation; ATP biosynthesis; Bifidobacterium shunt; CMP-2-keto-3-deoxy-D-glycero-D-galacto-nononate biosynthesis; D-mannose degradation II; D-sorbitol degradation I; GDP-alpha-D-glucose biosynthesis; N-acetylglucosamine degradation II; UDP-N-acetyl-D-galactosamine biosynthesis II; UDP-N-acetyl-D-glucosamine biosynthesis II; chitin derivatives degradation; glucose and glucose-1-phosphate degradation; glycogen degradation I; glycogen degradation II; glycolysis III (from glucose); heterolactic fermentation; mannitol cycle; mannitol degradation II; sucrose biosynthesis II; sucrose degradation I (sucrose phosphotransferase); sucrose degradation II (sucrose synthase); sucrose degradation III (sucrose invertase); sucrose degradation IV (sucrose phosphorylase); sucrose degradation VII (sucrose 3-dehydrogenase); trehalose degradation I (low osmolarity); trehalose degradation II (cytosolic); trehalose degradation IV; trehalose degradation V

Protein in Homo sapiens: recombinant hexokinase I, expressed in Escherichia coli [Liu 1991, Aleshin 1998a]; studied in [Haritos 1986, Siebenlist 1980, Haritos 1981, Muzi 2001, Xu 1995, Marotta 2005, Brocklehurst 2004, Grimsby 2003, Jeong 2007a, Marin-Hernandez 2006, Bjorkhaug 2007, Tsai 2007, Pedelini 2005, Zelent 2008, Anderka 2008, Agius 2008, Riera 2008, Veiga-da-Cunha 2009, Ralph 2008, Antoine 2009, Larion 2009, Pfefferkorn 2009, Zhang 2009b, Ahn 2009, Christesen 2008]; studied in [Grimsby 2008, Coghlan 2008, Beer 2009, Osbak 2009, Bourbonais 2012, Zelent 2012, Li 2010, Mao 2012, Molnes 2011, Wolf 2011, Larion 2012, Bowler 2013, Zhuo 2015, Bryan 2015, Sen 2015, Casey 2016, Tesinsky 2019, Cornish-Bowden 2021, Dische 1941, Wang 2017a]; multiple forms: Ia, Ib, Ic [Stocchi 1982]; 2 subtypes of hexokinase type I [Magnani 1988]; hexokinase types I and III [Rijksen 1982]; recombinant hexokinase I [Aleshin 1998b, Bianchi 1998]; HK1 (P19367) (nonaggregating mutant of recombinant hexokinase I) [Aleshin 1999]; hexokinase type III and its catalytically active recombinant carboxyl-domain [Palma 1996]; B-cells [Sener 1996]; GCK (P35557) [Kamata 2004, Sun 2009, Molnes 2008, Petit 2011, Zelent 2011, Liu 2011, Ermakova 2016, Pandurangan 2016, Martinez 2014, Milanes 2019, Simcikova 2019]; recombinantly expressed in Escherichia coli [Heredia 2006]; recombinant [Kim 2007a]; GCK mutation (V62M) identified in two families [Gloyn 2005]; HK2 (P52789) [Peng 2008, Jeong 2007b, Liu 2020, Nawaz 2018, Bao 2018, Yin 2019]; GCK (Q53Y25) [Estalella 2008]; HK1 (P19367) [Zhang 2009c, Kumar 2015, Aljamal 2017]; HK1 (P19367), HK2 (P52789) [Lin 2015]; HK1 (P19367), HK2 (P52789), HK3 (P52790) [Heneberg 2019]; HKDC1 (Q2TB90) [Khan 2018]
Reaction and mechanism in Homo sapiens: ATP + D-glucose = ADP + D-glucose 6-phosphate (positive cooperation, mechanism) [Kamata 2004]; ATP + D-glucose = ADP + D-glucose 6-phosphate (using intrinsic tryptophan fluorescence a conformational change induced by the binding of adenine nucleotides to human pancreatic glucokinase is determined. The molecular dynamic simulations indicate that the binding triggers molecular motion of the flexible surface /active site loop and partial closure of the interdomain active site cleft. The modelled structure of the hGK-ATP binary complex shows the residue contacts involved in ATP binding at the active site) [Molnes 2011]; ATP + D-glucose = ADP + D-glucose 6-phosphate (cutting-edge high-resolution nuclear magnetic resonance methods are used to explore the kinetic properties of glucokinase. Glucokinase samples a range of conformational states in the absence of glucose. In the presence of glucose or a small-molecule activator, the enzyme population shifts towards a more narrow, well-structured ensemble of states) [Larion 2012]
Natural substrates and products in Homo sapiens: D-glucose + ATP -> D-glucose 6-phosphate + ADP (hexokinase I is a regulated enzyme and serves a critical role in controlling the rate of glycolysis in both brain and red blood cells) [Liu 1991]; D-glucose + ATP -> D-glucose 6-phosphate + ADP (glycolytic enzyme) [Siebenlist 1980, Rijksen 1982]; D-glucose + ATP -> D-glucose 6-phosphate + ADP (initial enzyme of glycolysis) [Haritos 1981]; D-glucose + ATP -> D-glucose 6-phosphate + ADP (glucose metabolism) [Magnani 1988, Muzi 2001]; D-glucose + ATP -> D-glucose 6-phosphate + ADP (hexokinase I is the pacemaker of glycolysis in brain tissue) [Aleshin 1998a]; D-glucose + ATP -> D-glucose 6-phosphate + ADP (hexokinase I governs the rate-limiting step of glycolysis in brain) [Aleshin 1999]; ATP + D-glucose -> ADP + D-glucose 6-phosphate [Sener 1996, Xu 1995, Brocklehurst 2004, Kamata 2004, Milanes 2019]; ATP + D-glucose -> ADP + D-glucose 6-phosphate (the pancreatic enzyme is imporatnt as glucose sensor in insulin secretion and blood glucose homeostasis, interaction of ATP and glucose during binding to the enzyme) [Marotta 2005]; ATP + D-glucose -> ADP + D-glucose 6-phosphate (enzyme plays a key role in whole-body glucose homeostasis) [Grimsby 2003]; loss of enzyme activity is involved in type 2 diabetes mellitus [Grimsby 2003]; ATP + D-glucose -> ADP + D-glucose 6-phosphate (control of GK activity and Km through the ratio of distinct conformers (super-open, open, and closed) through either substrate or other ligand binding and/or dissociation) [Kim 2007a]
Substrates and products in Homo sapiens: D-glucose + ATP -> ADP + D-glucose 6-phosphate [Liu 1991, Haritos 1986, Siebenlist 1980, Haritos 1981, Stocchi 1982, Magnani 1988, Rijksen 1982, Aleshin 1998b, Aleshin 1999, Muzi 2001, Palma 1996]; D-mannose + ATP -> ADP + D-mannose 6-phosphate [Siebenlist 1980]; ATP + 2-deoxy-D-glucose -> ADP + 2-deoxy-D-glucose 6-phosphate (Hex Ia: 95% of the activity with glucose, Hex Ib: 99% of the activity with glucose, Hex Ic: 74% of the activity with glucose) [Stocchi 1982]; CTP + D-glucose -> CDP + D-glucose 6-phosphate [Stocchi 1982]; D-fructose + ATP -> ADP + D-fructose 6-phosphate (Hex Ia: 100% of the activity with glucose, Hex Ib: 120% of the activity with glucose, Hex Ic: 90% of the activity with glucose) [Stocchi 1982]; D-glucosamine + ATP -> ADP + D-glucosamine 6-phosphate (Hex Ia and Ib: 47% of the activity with glucose, Hex Ic: 21% of the activity with glucose) [Stocchi 1982]; D-mannose + ATP -> ADP + D-mannose 6-phosphate (Hex Ia: 78% of the activity with glucose, Hex Ib: 83% of the activity with glucose, Hex Ic: 85% of the activity with glucose) [Stocchi 1982]; ITP + D-glucose -> IDP + D-glucose 6-phosphate (13.5-14% of the activity with ATP) [Stocchi 1982]; ITP + D-glucose -> IDP + D-glucose 6-phosphate (MgITP) [Stocchi 1982, Magnani 1988]; not: UTP [Stocchi 1982]; not: N-acetyl-D-glucosamine [Stocchi 1982]; not: D-galactose [Stocchi 1982]; not: GTP [Stocchi 1982, Magnani 1988]; not: CTP [Stocchi 1982]; ATP + 2-deoxy-D-glucose -> ADP + 2-deoxy-D-glucose 6-phosphate (hexokinase I: as effective as glucose) [Magnani 1988]; CTP + D-glucose -> CDP + D-glucose 6-phosphate (MgCTP, hexokinase I: 5% of the activity with ATP) [Magnani 1988]; D-fructose + ATP -> ADP + D-fructose 6-phosphate (hexokinase I: 130% of the activity with glucose) [Magnani 1988]; D-glucosamine + ATP -> ADP + D-glucosamine 6-phosphate (hexokinase I: 40% of the activity with glucose) [Magnani 1988]; D-mannose + ATP -> ADP + D-mannose 6-phosphate (hexokinase I: 106% of the activity with glucose) [Magnani 1988]; ITP + D-glucose -> IDP + D-glucose 6-phosphate (hexokinase I: 9% of the activity with ATP) [Magnani 1988]; UTP + D-glucose -> UDP + D-glucose 6-phosphate (hexokinase I: 5% of the activity with ATP) [Magnani 1988]; UTP + D-glucose -> UDP + D-glucose 6-phosphate (MgUTP) [Magnani 1988]; D-glucosamine + ATP -> ADP + D-glucosamine 6-phosphate [Aleshin 1998a]; D-glucose + ATP -> ADP + D-glucose 6-phosphate (bound glucose is present as the beta-anomer, glucose binding sites) [Aleshin 1998a]
Substrates and products in Homo sapiens: C-terminal catalytic and N-terminal regulatory domain, detailed structure of hexokinase I, substrate binding sites, models for regulation [Aleshin 1998a]; structure model of hexokinase I [Aleshin 1998b, Aleshin 1999]; ATP + 2-deoxy-D-glucose -> ADP + 2-deoxy-D-glucose 6-phosphate [Muzi 2001, Sener 1996, Xu 1995, Heredia 2006, Grimsby 2008]; role of the hexokinase III carboxyl-domain in determining the catalytic properties of enzyme [Palma 1996]; D-glucose + ATP -> ADP + D-glucose 6-phosphate (MgATP2-) [Bianchi 1998]; the 50 kDa C-terminal half of HK I contains the catalytic domain, the N-terminal half is catalytically inactive [Bianchi 1998]; ATP + D-fructose -> ADP + D-fructose 6-phosphate [Sener 1996, Xu 1995, Grimsby 2008]; ATP + D-mannose -> ADP + D-mannose 6-phosphate [Sener 1996, Xu 1995, Grimsby 2008]; ATP + D-glucose -> ADP + D-glucose 6-phosphate [Marotta 2005, Grimsby 2003, Heredia 2006, Kim 2007a, Gloyn 2005, Tsai 2007, Pedelini 2005, Estalella 2008, Agius 2008, Riera 2008, Veiga-da-Cunha 2009, Ralph 2008, Sun 2009, Antoine 2009, Larion 2009, Pfefferkorn 2009, Zhang 2009b, Grimsby 2008, Molnes 2008, Beer 2009, Zhang 2009c, Petit 2011, Zelent 2011, Bourbonais 2012, Li 2010]; ATP + D-glucose -> ADP + D-glucose 6-phosphate [Mao 2012, Molnes 2011, Liu 2011, Larion 2012, Martinez 2014, Aljamal 2017]; ATP + 2-deoxy-D-glucose -> ADP + 2-deoxy-D-glucose 6-phosphate (sugar binding to recombinant wild-type and mutant glucokinase monitored by kinetic measurement and tryptophan fluorescence) [Zelent 2008]; ATP + D-glucose -> ADP + D-glucose 6-phosphate (sugar binding to recombinant wild-type and mutant glucokinase monitored by kinetic measurement and tryptophan fluorescence) [Zelent 2008]; ATP + D-mannose -> ADP + D-mannose 6-phosphate (sugar binding to recombinant wild-type and mutant glucokinase monitored by kinetic measurement and tryptophan fluorescence) [Zelent 2008]; ATP + mannoheptulose -> ? (sugar binding to recombinant wild-type and mutant glucokinase monitored by kinetic measurement and tryptophan fluorescence) [Zelent 2008]; ATP + N-acetyl-alpha-D-glucosamine -> ADP + N-acetyl-alpha-D-glucosamine 6-phosphate (sugar binding to recombinant wild-type and mutant glucokinase monitored by kinetic measurement and tryptophan fluorescence) [Zelent 2008]; biophysical characterization of the interaction between GK and GKRP and its modulation by physiological and pharmacological effectors [Anderka 2008]; ATP + D-glucose -> ADP + D-glucose 6-phosphate (hexokinase II displays high affinity for D-glucose) [Ahn 2009]
Substrates and products in Homo sapiens: ATP + D-glucose -> ADP + D-glucose 6-phosphate (under physiological conditions D-glucose is the preferred substrate) [Osbak 2009]; ATP + beta-D-glucose -> ADP + beta-D-glucose 6-phosphate [Zelent 2012]
Cofactors in Homo sapiens: ATP [Liu 1991, Haritos 1986, Siebenlist 1980, Haritos 1981, Stocchi 1982, Magnani 1988, Rijksen 1982, Aleshin 1998a, Aleshin 1998b, Aleshin 1999, Muzi 2001, Palma 1996, Bianchi 1998, Brocklehurst 2004, Grimsby 2003, Kamata 2004, Agius 2008, Riera 2008, Veiga-da-Cunha 2009, Ralph 2008, Sun 2009, Antoine 2009, Larion 2009, Pfefferkorn 2009, Zhang 2009b]; ATP [Ahn 2009, Grimsby 2008, Molnes 2008, Beer 2009, Osbak 2009, Zhang 2009c]; ATP (as MgATP2-, binding site structure, ATP binding involves residues Asp78, Thr82, Gly227, Thr228, and S336) [Marotta 2005]
Metals and ions in Homo sapiens: Mg2+ (required) [Stocchi 1982]; Mg2+ (as MgATP2-, binding site structure) [Marotta 2005]; Mg2+ [Kamata 2004]; Mg2+ (required for activity) [Agius 2008]
Activators (+) in Homo sapiens: RO-28-1674 is inactive [Grimsby 2003]; RO-28-0450 (racemic, activates the enzyme) [Grimsby 2003]; RO-28-1675 (R-enantiomer, highly activates the enzyme by elevating Vmax 1.5fold and decreasing Km about 4fold, reverses enzyme inhibition by human glucokinase regulatory protein, the S-enantiomer is inactive) [Grimsby 2003]; 2-amino-4-fluoro-5-(1-methyl-1H-imidazol-2-ylsulfanyl)-N-thiazol-2-yl-benzamide (potent synthetic allosteric activator, acts on the wild-type and the N-terminal deletion mutants DELTA N1-11 and DELTA N1-15, mechanism of activation) [Kamata 2004]; RO0274375 (wild-type enzyme V62A, V62T, and V62L respond to the activator. V62Q, V62E, V62F, and V62K are resistant to the activators) [Gloyn 2005]; RO0281675 (wild-type enzyme V62A, V62T, and V62L respond to the activator. V62Q, V62E, V62F, and V62K are resistant to the activators) [Gloyn 2005]; RO0283946 (wild-type enzyme V62A, V62T, and V62L respond to the activator. V62Q, V62E, V62F, and V62K are resistant to the activators) [Gloyn 2005]; pentaubiquitin (the recombinant glucokinase is allosterically activated up to 1.4fold by purified free pentaubiquitin chains at about 100 nM, and possibly also by unidentified polyubiquitinated proteins) [Bjorkhaug 2007]; 6-Phosphofructo-2-kinase/fructose-2,6-bisphosphatase [Agius 2008]; glucokinase-associated protein (stimulates glucokinase activity by 30-40% when present at a 3-5fold molar excess and 2.5fold at a 50fold molar excess) [Agius 2008]; polyubiquitin (causes modest activation) [Agius 2008]; (6-ethoxyquinazolin-4-yl)(1-methyl-1H-pyrazol-3-yl)amine (increases glucokinase activity at glucose concentrations up to approximately 20 mM) [Ralph 2008]; (6-ethoxyquinazolin-4-yl)pyridin-2-ylamine (increases glucokinase activity at glucose concentrations below approximately 7 mM) [Ralph 2008]; (6-isopropoxyquinazolin-4-yl)(1-methyl-1H-pyrazol-3-yl)amine (increases glucokinase activity at glucose concentrations up to approximately 20 mM) [Ralph 2008]; LY-2121260 (addition of 0.02 mM LY-2121260 results in the loss of positive cooperativity with glucose and in activation of glucokinase catalysis increasing both kcat and the apparent glucose affinity) [Antoine 2009]; N-[2-amino-4-fluoro-5-[(1-methyl-1H-imidazol-2-yl)sulfanyl]benzyl]-1,3-thiazol-2-amine (addition of 0.02 mM N-[2-amino-4-fluoro-5-[(1-methyl-1H-imidazol-2-yl)sulfanyl]benzyl]-1,3-thiazol-2-amine results in the loss of positive cooperativity with glucose and in activation of glucokinase catalysis increasing both kcat and the apparent glucose affinity) [Antoine 2009]

References:
[Liu 1991] Liu, F.; Dong, Q.; Myers, A.M.; Fromm, H.J. Expression of human brain hexokinase in Escherichia coli: Purification and characterization of the expressed enzyme (1991), Biochem. Biophys. Res. Commun., 177, 305-311.
[Haritos 1986] Haritos, A.A.; Rosemeyer, M.A. Purification and physical properties of hexokinase from human erythrocytes (1986), Biochim. Biophys. Acta, 873, 335-339.
[Siebenlist 1980] Siebenlist, K.R.; Taketa, F. Inhibition of red cell and yeast hexokinase by triethyltin bromide [(C2H5)3SnBr] (1980), Biochem. Biophys. Res. Commun., 95, 758-764.
[Haritos 1981] Haritos, A.A.; Rosemeyer, M.A. The purification and properties of human hexokinase (1981), Biochem. Soc. Trans., 9, 245.
[Stocchi 1982] Stocchi, V.; Magnani, M.; Canestrari, F.; Dacha, M.; Fornaini, G. Multiple forms of human red blood cell hexokinase. Preparation, characterization, and age dependence (1982), J. Biol. Chem., 257, 2357-2364.
[Magnani 1988] Magnani, M.; Stocchi, V.; Serafini, G.; Chiarantini, L.; Fornaini, G. Purification, properties, and evidence for two subtypes of human placenta hexokinase type I (1988), Arch. Biochem. Biophys., 260, 388-399.
[Rijksen 1982] Rijksen, G.; Staal, G.E.J.; Beks, P.J.; Streefkerk, M.; Akkerman, J.W.N. Compartmentation of hexokinase in human blood cells. Characterization of soluble and particulate enzymes (1982), Biochim. Biophys. Acta, 719, 431-437.
[Aleshin 1998a] Aleshin, A.E.; Zeng, C.; Bourenkov, G.P.; Bartunik, H.D.; Fromm, H.J.; Honzatko, R.B. The mechanism of regulation of hexokinase: New insights from the crystal structure of recombinant human brain hexokinase complexed with glucose and glucose-6-phosphate (1998), Structure, 6, 39-50.
[Aleshin 1998b] Aleshin, A.E.; Fromm, H.J.; Honzatko, R.B. Multiple crystal forms of hexokinase I: New insights regarding conformational dynamics, subunit interactions, and membrane association (1998), FEBS Lett., 434, 42-46.
[Aleshin 1999] Aleshin, A.E.; Malfois, M.; Liu, X.; Kim, C.S.; Fromm, H.J.; Honzatko, R.B.; Koch, M.H.J.; Svergun, D.I. Nonaggregating mutant of recombinant human hexokinase I exhibits wild-type kinetics and rod-like conformations in solution (1999), Biochemistry, 38, 8359-8366.
[Muzi 2001] Muzi, M.; Freeman, S.D.; Burrows, R.C.; Wiseman, R.W.; Link, J.M.; Krohn, K.A.; Graham, M.M.; Spence, A.M. Kinetic characterization of hexokinase isoenzymes from glioma cells: Implications for FDG imaging of human brain tumors (2001), Nucl. Med. Biol., 28, 107-116.
[Palma 1996] Palma, F.; Agostini, D.; Mason, P.; Dacha, M.; Piccoli, G.; Biagiarelli, B.; Fiorani, M.; Stocchi, V. Purification and characterization of the carboxyl-domain of human hexokinase type III expressed as fusion protein (1996), Mol. Cell. Biochem., 155, 23-29.
[Bianchi 1998] Bianchi, M.; Serafini, G.; Bartolucci, E.; Giammarini, C.; Magnani, M. Enzymatic properties of overexpressed human hexokinase fragments (1998), Mol. Cell. Biochem., 189, 185-193.
[Sener 1996] Sener, A.; Malaisse, W.J. Kinetics and specificity of human B-cell glucokinase: relevance to hexose-induced insulin release (1996), Biochim. Biophys. Acta, 1312, 73-78.
[Xu 1995] Xu, L.Z.; Harrison, R.W.; Weber, I.T.; Pilkis, S.J. Human beta-cell glucokinase. Dual role of Ser-151 in catalysis and hexose affinity (1995), J. Biol. Chem., 270, 9939-9946.
[Marotta 2005] Marotta, D.E.; Anand, G.R.; Anderson, T.A.; Miller, S.P.; Okar, D.A.; Levitt, D.G.; Lange, A.J. Identification and characterization of the ATP-binding site in human pancreatic glucokinase (2005), Arch. Biochem. Biophys., 436, 23-31.
[Brocklehurst 2004] Brocklehurst, K.J.; Davies, R.A.; Agius, L. Differences in regulatory properties between human and rat glucokinase regulatory protein (2004), Biochem. J., 378, 693-697.
[Grimsby 2003] Grimsby, J.; Sarabu, R.; Corbett, W.L.; Haynes, N.E.; Bizzarro, F.T.; Coffey, J.W.; Guertin, K.R.; Hilliard, D.W.; Kester, R.F.; Mahaney, P.E.; Marcus, L.; Qi, L.; Spence, C.L.; Tengi, J.; Magnuson, M.A.; Chu, C.A.; Dvorozniak, M.T.; Matschinsky, F.M.; Grippo, J.F. Allosteric activators of glucokinase: potential role in diabetes therapy (2003), Science, 301, 370-373.
[Kamata 2004] Kamata, K.; Mitsuya, M.; Nishimura, T.; Eiki, J.; Nagata, Y. Structural basis for allosteric regulation of the monomeric allosteric enzyme human glucokinase (2004), Structure, 12, 429-438.
[Heredia 2006] Heredia, V.V.; Thomson, J.; Nettleton, D.; Sun, S. Glucose-induced conformational changes in glucokinase mediate allosteric regulation: transient kinetic analysis (2006), Biochemistry, 45, 7553-7562.
[Kim 2007a] Kim, Y.B.; Kalinowski, S.S.; Marcinkeviciene, J. A pre-steady state analysis of ligand binding to human glucokinase: evidence for a preexisting equilibrium (2007), Biochemistry, 46, 1423-1431.
[Jeong 2007a] Jeong, E.J.; Park, K.; Joung, H.A.; Lee, C.S.; Seol, D.W.; Chung, B.H.; Kim, M. Detection of glucose-induced conformational change in hexokinase II using fluorescence complementation assay (2007), Biotechnol. Lett., 29, 797-802.
[Marin-Hernandez 2006] Marin-Hernandez, A.; Rodriguez-Enriquez, S.; Vital-Gonzalez, P.A.; Flores-Rodriguez, F.L.; Macias-Silva, M.; Sosa-Garrocho, M.; Moreno-Sanchez, R. Determining and understanding the control of glycolysis in fast-growth tumor cells. Flux control by an over-expressed but strongly product-inhibited hexokinase (2006), FEBS J., 273, 1975-1988.
[Gloyn 2005] Gloyn, A.L.; Odili, S.; Zelent, D.; Buettger, C.; Castleden, H.A.; Steele, A.M.; Stride, A.; Shiota, C.; Magnuson, M.A.; Lorini, R.; dAnnunzio, G.; Stanley, C.A.; Kwagh, J.; van Schaftingen, E.; Veiga-da-Cunha, M.; Barbetti, F.; Dunten, P.; Han, Y.; Grimsby, J.; Taub, R.; Ellard, S.; Hattersley, A.T. Insights into the structure and regulation of glucokinase from a novel mutation (V62M), which causes maturity-onset diabetes of the young (2005), J. Biol. Chem., 280, 14105-14113.
[Bjorkhaug 2007] Bjorkhaug, L.; Molnes, J.; Sovik, O.; Njolstad, P.R.; Flatmark, T. Allosteric activation of human glucokinase by free polyubiquitin chains and its ubiquitin-dependent cotranslational proteasomal degradation (2007), J. Biol. Chem., 282, 22757-22764.
[Tsai 2007] Tsai, H.J. Function of interdomain alpha-helix in human brain hexokinase: covalent linkage and catalytic regulation between N- and C-terminal halves (2007), J. Biomed. Sci., 14, 195-202.
[Pedelini 2005] Pedelini, L.; Garcia-Gimeno, M.A.; Marina, A.; Gomez-Zumaquero, J.M.; Rodriguez-Bada, P.; Lopez-Enriquez, S.; Soriguer, F.C.; Cuesta-Munoz, A.L.; Sanz, P. Structure-function analysis of the alpha5 and the alpha13 helices of human glucokinase: description of two novel activating mutations (2005), Protein Sci., 14, 2080-2086.
[Zelent 2008] Zelent, B.; Odili, S.; Buettger, C.; Shiota, C.; Grimsby, J.; Taub, R.; Magnuson, M.A.; Vanderkooi, J.M.; Matschinsky, F.M. Sugar binding to recombinant wild-type and mutant glucokinase monitored by kinetic measurement and tryptophan fluorescence (2008), Biochem. J., 413, 269-280.
[Peng 2008] Peng, Q.; Zhou, Q.; Zhou, J.; Zhong, D.; Pan, F.; Liang, H. Stable RNA interference of hexokinase II gene inhibits human colon cancer LoVo cell growth in vitro and in vivo (2008), Cancer Biol. Ther., 7, 1128-1135.
[Anderka 2008] Anderka, O.; Boyken, J.; Aschenbach, U.; Batzer, A.; Boscheinen, O.; Schmoll, D. Biophysical characterization of the interaction between hepatic glucokinase and its regulatory protein - impact of physiological and pharmacological effectors (2008), J. Biol. Chem., 283, 31333-31340.
[Estalella 2008] Estalella, I.; Garcia-Gimeno, M.A.; Marina, A.; Castano, L.; Sanz, P. Biochemical characterization of novel glucokinase mutations isolated from Spanish maturity-onset diabetes of the young (MODY2) patients (2008), J. Hum. Genet., 53, 460-466.
[Jeong 2007b] Jeong, E.J.; Park, K.; Yi, S.Y.; Kang, H.J.; Chung, S.J.; Lee, C.S.; Chung, J.W.; Seol, D.W.; Chung, B.H.; Kim, M. Stress-governed expression and purification of human type II hexokinase in Escherichia coli (2007), J. Microbiol. Biotechnol., 17, 638-643.
[Agius 2008] Agius, L. Glucokinase and molecular aspects of liver glycogen metabolism (2008), Biochem. J., 414, 1-18.
[Riera 2008] Riera, A.; Ahuatzi, D.; Herrero, P.; Garcia-Gimeno, M.A.; Sanz, P.; Moreno, F. Human pancreatic beta-cell glucokinase: subcellular localization and glucose repression signalling function in the yeast cell (2008), Biochem. J., 415, 233-239.
[Veiga-da-Cunha 2009] Veiga-da-Cunha, M.; Sokolova, T.; Opperdoes, F.; Van Schaftingen, E. Evolution of vertebrate glucokinase regulatory protein from a bacterial N-acetylmuramate 6-phosphate etherase (2009), Biochem. J., 423, 323-332.
[Ralph 2008] Ralph, E.C.; Thomson, J.; Almaden, J.; Sun, S. Glucose modulation of glucokinase activation by small molecules (2008), Biochemistry, 47, 5028-5036.
[Sun 2009] Sun, S. Biochemical characterization of MODY2 glucokinase variants V62M and G72R reveals reduced enzymatic activities relative to wild-type (2009), Biochemistry, 48, 2514-2521.
[Antoine 2009] Antoine, M.; Boutin, J.A.; Ferry, G. Binding kinetics of glucose and allosteric activators to human glucokinase reveal multiple conformational states (2009), Biochemistry, 48, 5466-5482.
[Larion 2009] Larion, M.; Miller, B.G. 23-Residue C-terminal alpha-helix governs kinetic cooperativity in monomeric human glucokinase (2009), Biochemistry, 48, 6157-6165.
[Pfefferkorn 2009] Pfefferkorn, J.A.; Lou, J.; Minich, M.L.; Filipski, K.J.; He, M.; Zhou, R.; Ahmed, S.; Benbow, J.; Perez, A.G.; Tu, M.; Litchfield, J.; Sharma, R.; Metzler, K.; Bourbonais, F.; Huang, C.; Beebe, D.A.; Oates, P.J. Pyridones as glucokinase activators: identification of a unique metabolic liability of the 4-sulfonyl-2-pyridone heterocycle (2009), Bioorg. Med. Chem. Lett., 19, 3247-3252.
[Zhang 2009b] Zhang, L.; Li, H.; Zhu, Q.; Liu, J.; Chen, L.; Leng, Y.; Jiang, H.; Liu, H. Benzamide derivatives as dual-action hypoglycemic agents that inhibit glycogen phosphorylase and activate glucokinase (2009), Bioorg. Med. Chem., 17, 7301-7312.
[Ahn 2009] Ahn, K.J.; Kim, J.; Yun, M.; Park, J.H.; Lee, J.D. Enzymatic properties of the N- and C-terminal halves of human hexokinase II (2009), BMB Rep., 42, 350-355.
[Christesen 2008] Christesen, H.B.; Brusgaard, K.; Beck Nielsen, H.; Brock Jacobsen, B. Non-insulinoma persistent hyperinsulinaemic hypoglycaemia caused by an activating glucokinase mutation: hypoglycaemia unawareness and attacks (2008), Clin. Endocrinol. (Oxf.), 68, 747-755.
[Grimsby 2008] Grimsby, J.; Berthel, S.J.; Sarabu, R. Glucokinase activators for the potential treatment of type 2 diabetes (2008), Curr. Top. Med. Chem., 8, 1524-1532.
[Coghlan 2008] Coghlan, M.; Leighton, B. Glucokinase activators in diabetes management (2008), Expert Opin. Investig. Drugs, 17, 145-167.
[Molnes 2008] Molnes, J.; Bjorkhaug, L.; Sovik, O.; Njolstad, P.R.; Flatmark, T. Catalytic activation of human glucokinase by substrate binding: residue contacts involved in the binding of D-glucose to the super-open form and conformational transitions (2008), FEBS J., 275, 2467-2481.
[Beer 2009] Beer, N.L.; Tribble, N.D.; McCulloch, L.J.; Roos, C.; Johnson, P.R.; Orho-Melander, M.; Gloyn, A.L. The P446L variant in GCKR associated with fasting plasma glucose and triglyceride levels exerts its effect through increased glucokinase activity in liver (2009), Hum. Mol. Genet., 18, 4081-4088.
[Osbak 2009] Osbak, K.K.; Colclough, K.; Saint-Martin, C.; Beer, N.L.; Bellanne-Chantelot, C.; Ellard, S.; Gloyn, A.L. Update on mutations in glucokinase (GCK), which cause maturity-onset diabetes of the young, permanent neonatal diabetes, and hyperinsulinemic hypoglycemia (2009), Hum. Mutat., 30, 1512-1526.
[Zhang 2009c] Zhang, J.; Li, C.; Shi, T.; Chen, K.; Shen, X.; Jiang, H. Lys169 of human glucokinase is a determinant for glucose phosphorylation: implication for the atomic mechanism of glucokinase catalysis (2009), PLoS ONE, 4, e6304.
[Petit 2011] Petit, P.; Antoine, M.; Ferry, G.; Boutin, J.A.; Lagarde, A.; Gluais, L.; Vincentelli, R.; Vuillard, L. The active conformation of human glucokinase is not altered by allosteric activators (2011), Acta Crystallogr. Sect. D, 67, 929-935.
[Zelent 2011] Zelent, B.; Odili, S.; Buettger, C.; Zelent, D.K.; Chen, P.; Fenner, D.; Bass, J.; Stanley, C.; Laberge, M.; Vanderkooi, J.M.; Sarabu, R.; Grimsby, J.; Matschinsky, F.M. Mutational analysis of allosteric activation and inhibition of glucokinase (2011), Biochem. J., 440, 203-215.
[Bourbonais 2012] Bourbonais, F.J.; Chen, J.; Huang, C.; Zhang, Y.; Pfefferkorn, J.A.; Landro, J.A. Modulation of glucokinase by glucose, small-molecule activator and glucokinase regulatory protein: steady-state kinetic and cell-based analysis (2012), Biochem. J., 441, 881-887.
[Zelent 2012] Zelent, B.; Buettger, C.; Grimsby, J.; Sarabu, R.; Vanderkooi, J.M.; Wand, A.J.; Matschinsky, F.M. Thermal stabilty of glucokinase (GK) as influenced by the substrate glucose, an allosteric glucokinase activator drug (GKA) and the osmolytes glycerol and urea (2012), Biochim. Biophys. Acta, 1824, 769-784.
[Li 2010] Li, F.; Zhu, Q.; Zhang, Y.; Feng, Y.; Leng, Y.; Zhang, A. Design, synthesis, and pharmacological evaluation of N-(4-mono and 4,5-disubstituted thiazol-2-yl)-2-aryl-3-(tetrahydro-2H-pyran-4-yl)propanamides as glucokinase activators (2010), Bioorg. Med. Chem., 18, 3875-3884.
[Mao 2012] Mao, W.; Ning, M.; Liu, Z.; Zhu, Q.; Leng, Y.; Zhang, A. Design, synthesis, and pharmacological evaluation of benzamide derivatives as glucokinase activators (2012), Bioorg. Med. Chem., 20, 2982-2991.
[Molnes 2011] Molnes, J.; Teigen, K.; Aukrust, I.; Bjorkhaug, L.; Sovik, O.; Flatmark, T.; Njolstad, P.R. Binding of ATP at the active site of human pancreatic glucokinase--nucleotide-induced conformational changes with possible implications for its kinetic cooperativity (2011), FEBS J., 278, 2372-2386.
[Liu 2011] Liu, Q.; Shen, Y.; Liu, S.; Weng, J.; Liu, J. Crystal structure of E339K mutated human glucokinase reveals changes in the ATP binding site (2011), FEBS Lett., 585, 1175-1179.
[Wolf 2011] Wolf, A.; Agnihotri, S.; Micallef, J.; Mukherjee, J.; Sabha, N.; Cairns, R.; Hawkins, C.; Guha, A. Hexokinase 2 is a key mediator of aerobic glycolysis and promotes tumor growth in human glioblastoma multiforme (2011), J. Exp. Med., 208, 313-326.
[Larion 2012] Larion, M.; Salinas, R.; Bruschweiler-Li, L.; Miller, B.; Brüschweiler, R. Order-disorder transitions govern kinetic cooperativity and allostery of monomeric human glucokinase (2012), PLoS Biol., 10, e1001452.
[Bowler 2013] Bowler, J.; Hervert, K.; Kearley, M.; Miller, B. Small-molecule allosteric activation of human glucokinase in the absence of glucose (2013), ACS Med. Chem. Lett., 4, 580-584.
[Lin 2015] Lin, H.; Zeng, J., Xie, R.; Schulz, M.J.; Tedesco, R.; Qu, J.; Erhard, K.F.; Mack, J.F.; Raha, K.; Rendina, A.R.; Szewczuk, L.M.; Kratz, P.M.; Jurewicz, A.J.; Cecconie, T.; Martens, S.; McDevitt, P.J.; Martin, J.D.; Chen, S.B.; Jiang, Y.; Nickels, L.; Schwartz, B.J.; Smallwood, A.; Zhao, B.; Campobasso, N.; Qian, Y.; Briand, J.; Rominger, C.M.; Oleykowski, C.; Hardwicke, M.A.; Luengo, J.I. Discovery of a novel 2,6-disubstituted glucosamine series of potent and selective hexokinase 2 inhibitors (2015), ACS Med. Chem. Lett., 7, 217-22.
[Zhuo 2015] Zhuo, B.; Li, Y.; Li, Z.; Qin, H.; Sun, Q.; Zhang, F.; Shen, Y.; Shi, Y.; Wang, R. PI3K/Akt signaling mediated Hexokinase-2 expression inhibits cell apoptosis and promotes tumor growth in pediatric osteosarcoma (2015), Biochem. Biophys. Res. Commun., 464, 401-406.
[Kumar 2015] Kumar, S.; Parameswaran, S.; Sharma, R.K. Novel myristoylation of the sperm-specific hexokinase 1 isoform regulates its atypical localization (2015), Biol. Open, 4, 1679-1687.
[Bryan 2015] Bryan, N.; Raisch, K. Identification of a mitochondrial-binding site on the N-terminal end of hexokinase II (2015), Biosci. Rep., 35, e00205.
[Sen 2015] Sen, S.; Kaminiski, R.; Deshmane, S.; Langford, D.; Khalili, K.; Amini, S.; Datta, P.K. Role of hexokinase-1 in the survival of HIV-1-infected macrophages (2015), Cell Cycle, 14, 980-989.
[Ermakova 2016] Ermakova, E. Structural insight into the glucokinase-ligands interactions. Molecular docking study (2016), Comput. Biol. Chem., 64, 281-296.
[Pandurangan 2016] Pandurangan, M.; Enkhtaivan, G.; Kim, D.H. Homobrassinolide induced conformational changes in hexokinase: a possible mechanism for its antidiabetic potential (2016), J. Mol. Recognit., 29, 276-280.
[Martinez 2014] Martinez, J.A.; Larion, M.; Conejo, M.S.; Porter, C.M.; Miller, B.G. Role of connecting loop I in catalysis and allosteric regulation of human glucokinase (2014), Protein Sci., 23, 915-922.
[Milanes 2019] Milanes, J.E.; Suryadi, J.; Abendroth, J.; Van Voorhis, W.C.; Barrett, K.F.; Dranow, D.M.; Phan, I.Q.; Patrick, S.L.; Rozema, S.D.; Khalifa, M.M.; Golden, J.E.; Morris, J.C. Enzymatic and structural characterization of the Naegleria fowleri glucokinase (2019), Antimicrob. Agents Chemother., 63, e02410-18 .
[Heneberg 2019] Heneberg, P. Redox regulation of hexokinases (2019), Antioxid. Redox Signal., 30, 415-442 .
[Casey 2016] Casey, A.K.; Miller, B.G. Kinetic Basis of carbohydrate-mediated inhibition of human glucokinase by the glucokinase regulatory protein (2016), Biochemistry, 55, 2899-2902 .
[Tesinsky 2019] Tesinsky, M.; Simcikova, D.; Heneberg, P. First evidence of changes in enzyme kinetics and stability of glucokinase affected by somatic cancer-associated variations (2019), Biochim. Biophys. Acta Proteins Proteom., 1867, 213-218 .
[Cornish-Bowden 2021] Cornish-Bowden, A. Zacharias Dische and the discovery of feedback inhibition A landmark paper published in the forerunner of Biochimie (2021), Biochimie, 182, 120-130 .
[Liu 2020] Liu, Y.; Li, M.; Zhang, Y.; Wu, C.; Yang, K.; Gao, S.; Zheng, M.; Li, X.; Li, H.; Chen, L. Structure based discovery of novel hexokinase 2 inhibitors (2020), Bioorg. Chem., 96, 103609 .
[Nawaz 2018] Nawaz, M.H.; Ferreira, J.C.; Nedyalkova, L.; Zhu, H.; Carrasco-Lopez, C.; Kirmizialtin, S.; Rabeh, W.M. The catalytic inactivation of the N-half of human hexokinase 2 and structural and biochemical characterization of its mitochondrial conformation (2018), Biosci. Rep., 38, BSR20171666 .
[Dische 1941] Dische, Z. Sur l'interdependance des divers enzymes du systeme glycolytique et sur la regulation automatique de leur activite dans les cellules (1941), Bull. Soc. Chim. Biol., 23, 1140-1148 .
[Wang 2017a] Wang, Z.; Shi, X.; Zhang, H.; Yu, L.; Cheng, Y.; Zhang, H.; Zhang, H.; Zhou, J.; Chen, J.; Shen, X.; Duan, W. Discovery of cycloalkyl-fused N-thiazol-2-yl-benzamides as tissue non-specific glucokinase activators Design, synthesis, and biological evaluation (2017), Eur. J. Med. Chem., 139, 128-152 .
[Bao 2018] Bao, F.; Yang, K.; Wu, C.; Gao, S.; Wang, P.; Chen, L.; Li, H. New natural inhibitors of hexokinase 2 (HK2) Steroids from Ganoderma sinense (2018), Fitoterapia, 125, 123-129 .
[Aljamal 2017] Aljamal, J.; Badawneh, M. In vitro inhibition of human erythrocyte hexokinase by various hyperglycemic drugs (2017), J. Biochem. Mol. Toxicol., 31, e21910 .
[Khan 2018] Khan, M.W.; Ding, X.; Cotler, S.J.; Clarke, M.; Layden, B.T. Studies on the tissue localization of HKDC1, a putative novel fifth hexokinase, in humans (2018), J. Histochem. Cytochem., 66, 385-392 .
[Simcikova 2019] Simcikova, D.; Heneberg, P. Identification of alkaline pH optimum of human glucokinase because of ATP-mediated bias correction in outcomes of enzyme assays (2019), Sci. Rep., 9, 11422 .
[Yin 2019] Yin, X.; Choudhury, M.; Kang, J.H.; Schaefbauer, K.J.; Jung, M.Y.; Andrianifahanana, M.; Hernandez, D.M.; Leof, E.B. Hexokinase 2 couples glycolysis with the profibrotic actions of TGF-beta (2019), Sci. Signal., 12, eaax4067 .